FLX1 (SGD:S000001396)
Organism: Saccharomyces cerevisiae S288C
Type: Gene Ontology causal activity model

Annotated activities:
- FLX1 has FAD transmembrane transporter activity [mutant phenotype: PMID 14555654]
- FLX1 acts in FAD transport [mutant phenotype: PMID 14555654]
Other statements:
- FLX1 (located in mitochondrion) [high throughput direct assay: PMID 16823961]